Curated chemical-gene interactions, Comparative Toxicogenomics Database
Organism: Rattus norvegicus

Interactions in context:
- [the compound co-treated with Palmitic Acid] results in decreased expression of SOD2 protein (PMID 35798905)

Effects on cell and tissue processes:
- ENDOG protein inhibits the reaction [[the compound co-treated with Palmitic Acid] results in increased lipid droplet formation], in Myoblasts, Cardiac, Cells, Cultured (PMID 35798905)
- [the compound co-treated with Palmitic Acid] results in increased lipid droplet formation, in Myoblasts, Cardiac, Cells, Cultured (PMID 35798905)
- SIRT6 protein inhibits the reaction [[the compound co-treated with Palmitic Acid] results in increased lipid droplet formation], in Myoblasts, Cardiac, Cells, Cultured (PMID 35798905)
- SOD2 protein inhibits the reaction [[the compound co-treated with Palmitic Acid] results in increased lipid droplet formation], in Myoblasts, Cardiac, Cells, Cultured (PMID 35798905)
- ENDOG protein inhibits the reaction [[[the compound co-treated with Palmitic Acid] affects reactive oxygen species metabolic process] which results in increased abundance of Reactive Oxygen Species], in Myoblasts, Cardiac, Cells, Cultured (PMID 35798905)
- [the compound co-treated with Palmitic Acid] affects reactive oxygen species metabolic process, in Myoblasts, Cardiac, Cells, Cultured (PMID 35798905)
- [[the compound co-treated with Palmitic Acid] affects reactive oxygen species metabolic process] which results in increased abundance of Reactive Oxygen Species, in Myoblasts, Cardiac, Cells, Cultured (PMID 35798905)
- SIRT6 protein inhibits the reaction [[[the compound co-treated with Palmitic Acid] affects reactive oxygen species metabolic process] which results in increased abundance of Reactive Oxygen Species], in Myoblasts, Cardiac, Cells, Cultured (PMID 35798905)
- ENDOG protein inhibits the reaction [[[the compound co-treated with Palmitic Acid] affects superoxide anion generation] which results in increased abundance of Superoxides], in Myoblasts, Cardiac, Cells, Cultured, Mitochondria (PMID 35798905)
- [the compound co-treated with Palmitic Acid] affects superoxide anion generation, in Myoblasts, Cardiac, Cells, Cultured, Mitochondria (PMID 35798905)
- [[the compound co-treated with Palmitic Acid] affects superoxide anion generation] which results in increased abundance of Superoxides, in Myoblasts, Cardiac, Cells, Cultured, Mitochondria (PMID 35798905)
- SIRT6 protein inhibits the reaction [[[the compound co-treated with Palmitic Acid] affects superoxide anion generation] which results in increased abundance of Superoxides], in Myoblasts, Cardiac, Cells, Cultured, Mitochondria (PMID 35798905)
- SOD2 protein inhibits the reaction [[[the compound co-treated with Palmitic Acid] affects superoxide anion generation] which results in increased abundance of Superoxides], in Myoblasts, Cardiac, Cells, Cultured, Mitochondria (PMID 35798905)

Compound: osteum (MeSH C013173)
